MNXR155969: DNA 1

Reaction: Deoxyribonucleic acid + diphosphate + ADP + phosphate = dATP + dGTP + dCTP + dTTP + ATP + H2O
Not balanced or not checked.

The same reaction in each source database:
- BiGG DNA_1 (DNA 1): ADP C10H12N5O10P2 + Phosphate + Diphosphate + Deoxyribonucleic acid = ATP C10H12N5O13P3 + DATP C10H12N5O12P3 + DCTP C9H12N3O13P3 + DGTP C10H12N5O13P3 + DTTP C10H13N2O14P3 + H2O H2O
